MNXR175920: RXN-11117.c

Reaction: CPD-12087 (MNXM6223) + AMP (MNXM728294) = L-cysteinyl-5'-AMP (MNXM7232) + a [PchF non-ribosomal peptide synthase protein] (MNXM8992)
Mass and charge balanced.
Compounds:
- CPD-12087 (MNXM6223; seedM:cpd23227), C17H32N4O9PS2*2, charge 1, SMILES [*][NH2+][C@@H](COP(=O)([O-])OCC(C)(C)[C@@H](O)C(=O)NCCC(=O)NCCSC(=O)[C@@H]([NH3+])CS)C([*])=O
- AMP (MNXM728294; chebi:456215), C10H12N5O7P, charge -2, SMILES NC1=NC=NC2=C1N=CN2[C@@H]1O[C@H](COP(=O)([O-])[O-])[C@@H](O)[C@H]1O
- L-cysteinyl-5'-AMP (MNXM7232; chebi:144924), C13H19N6O8PS, charge 0, SMILES NC1=NC=NC2=C1N=CN2[C@@H]1O[C@H](COP(=O)([O-])OC(=O)[C@@H]([NH3+])CS)[C@@H](O)[C@H]1O
- a [PchF non-ribosomal peptide synthase protein] (MNXM8992; metacycM:PchF), C14H25N3O8PS*2, charge -1, SMILES [*]N[C@@H](COP(=O)([O-])OCC(C)(C)[C@@H](O)C(=O)NCCC(=O)NCCS)C([*])=O

The same reaction in each source database:
- ModelSEED rxn21410 (RXN-11117.c): cysteine-AMP + PchF = AMP + H+ + CPD-12087
